Curated chemical-gene interactions, Comparative Toxicogenomics Database
Organism: Homo sapiens

The compound results in decreased activity of protein:
- CYP1A2 (PMID 15916432)

Compound: 1,4-dimethylnaphthalene (MeSH C031969)
